Organism: Homo sapiens

Regulation collected from pathway and interaction resources:
1. RALA (Ras-related protein Ral-A) activates [this gene product] [BioGRID, HINT, HPRD, InnateDB, KEGG, Lit-BM-17; PMID 12624092, 12839989, 11744922, 14525976, 15920473, 17018283, 21241894]
2. FOXP3 (Forkhead box protein P3) regulates transcription of [this gene product] [HTRIdb; PMID 20554955]
3. Binding partners, no direction known: EXOC1 [DIP, HINT, HuRI, IntAct, Lit-BM-17; PMID 19885391, 33961781, 32296183, 27173435]; EXOC3 [HINT, HPRD; PMID 14525976, 33961781]; EXOC4 [HINT, InnateDB, Wang; PMID 17018283, 21241894]; EXOC8 [HINT, HPRD, Lit-BM-17, Wang; PMID 14525976, 33961781, 24056301]; RALB [HINT, InnateDB, Lit-BM-17; PMID 14525976, 17018283, 24056301, 21241894, 27173435]; SERGEF [HINT, HPRD, Lit-BM-17, SPIKE; PMID 12459492, 14980502, 17145710]

Intercellular roles and location: intracellular

Target: EXOC2
Identifier: Q96KP1
Protein name: Exocyst complex component 2